Category: Nuclear receptor subfamily 1 group H
Organism: Homo sapiens
Source: HGNC, mainclass

Members (3):
NR1H2, NR1H3, NR1H4